MNXR207326: reaction in the MetaNetX namespace

Reaction: (S)-carnitine [side 1] + (8Z,11Z,14Z)-eicosatrienoate [side 2] = (S)-carnitine [side 2] + (8Z,11Z,14Z)-eicosatrienoate [side 1]
Mass and charge balanced. Transport between compartments.

The same reaction in each source database:
- VMH r2515: L-Carnitine [cytosol] + dihomo-gamma-linolenic acid (n-6) [endoplasmic reticulum] => L-Carnitine [endoplasmic reticulum] + dihomo-gamma-linolenic acid (n-6) [cytosol]
